Wnt signaling pathways
Wnt Signaling in Neuromuscular Junction Development. Kate Koles, et al. Cold Spring Harb Perspect Biol. 2012 Jun;4(6):a008045. PMC3367558, F1

Overview of Wnt signaling pathways. Wnts signal through Frizzled receptors that can form a complex with Lrp-5/6 receptors. With the exception of the FNI pathway, these signaling pathways activate the scaffolding protein Dishevelled (Dvl). The different pathways diverge downstream from Dvl. (A) In the canonical pathway, Dvl disrupts the “destruction complex” composed of Axin, Adenomatous Polyposis Coli (APC), and Gsk3β. This prevents the phosphorylation of β-catenin by Gsk3β, which leads to its stabilization and subsequent nuclear import. In the nucleus, β-catenin associates with the transcription factor T-cell factor/lymphoid enhancer factor 1 (TCF/Lef1) and regulates gene expression. The secreted proteins Dickkopf1 (Dkk1) and secreted Frizzled-related protein (Sfrp) inhibit this pathway. (B) Following Wnt activation of the divergent canonical pathway, Dvl inhibits Gsk3β, which leads to the decreased phosphorylation of microtubule-associated proteins (MAPs), such as Tau, MAP-1B, MAP-2, or the related Drosophila protein Futsch. (C) In the planar cell polarity pathway, Dvl activates the small Rho GTPases RhoA and Rac1, and c-Jun–amino-terminal kinase (Jnk), which leads to the regulation of actin and microtubule cytoskeletons. (D) In the Wnt calcium pathway, Dvl activation leads to a rapid increase in intracellular calcium levels and subsequent activation of calcium-sensitive enzymes such as protein kinase C (PKC), calcium/calmodulin-dependent protein kinase II (CaMKII) and the Ca2+-activated phosphatase calcineurin (Cn). Calcineurin directly binds to and dephosphorylates nuclear factor of activated T-cells (NFAT), which, in turn, allows their nuclear translocation where they regulate gene expression. (E) In the Frizzled nuclear import pathway (FNI), Wnt binding to Frizzled-2 (DFz2) leads to its endocytosis and Grip-dependent trafficking to the periphery of the nucleus. Here the carboxyl terminus of DFz2 is cleaved and imported. In Drosophila, DFz2-C organizes ribonucleoprotein (RNP) particles containing specific transcripts, which then egress from the nucleus and are likely translated in the cytoplasm. A similar nuclear import pathway has also been described for the atypical Ryk receptor during cortical neurogenesis ().

Text mining of the figure suggests these Homo sapiens genes: DKK1, MAP1B, APC, GSK3B, CTNNB1, RHOA, RAC1
